sulfur metabolism (butanesulfonate/butanal) (PW001014)

Organism: Escherichia coli K-12 MG1655
Source: ECMDB

Metabolites
Sulfite